dTDP-3-acetamido-3,6-dideoxy-alpha-D-glucopyranose (cpd32301) in ModelSEED biochemistry

formula C18H27N3O15P2, charge -2, mass 587.37; SMILES CC(=O)N[C@@H]1[C@@H](O)[C@@H](OP(=O)([O-])OP(=O)([O-])OC[C@H]2O[C@@H](n3cc(C)c(=O)[nH]c3=O)C[C@@H]2O)O[C@H](C)[C@H]1O; InChIKey CWQDRZJUANNJKC-NMSPNFBVSA-L

Synonyms: dTDP-3-acetamido-3,6-dideoxy-alpha-D-glucose; dTDP-D-Qui3NAc; dTDP-Qui3NAc

MetaCyc CPD-15598

Formed in:
- Acetyl-CoA + dTDP-3-amino-3,6-dideoxy-alpha-D-glucopyranose <=> CoA + H+ + dTDP-3-acetamido-3,6-dideoxy-alpha-D-glucopyranose (rxn45218)
Consumed in:
- dTDP-3-acetamido-3,6-dideoxy-alpha-D-glucopyranose + alpha-L-Rha-(1->4)-beta-D-Gal-(1->3)-alpha-D-GalNAc-PP-Und <=> H+ + dTDP + alpha-D-Qui3NAc-(1->3)-alpha-L-Rha-(1->4)-beta-D-Gal-(1->3)-alpha-D-GalNAc-PP-Und (rxn57672)
- dTDP-3-acetamido-3,6-dideoxy-alpha-D-glucopyranose + beta-D-Ribf-(1->4)-beta-D-Gal-(1->3)-alpha-D-GalNAc-diphospho-ditrans,octacis-undecaprenol <=> H+ + dTDP + beta-D-Qui3NAc-(1->3)-beta-D-Ribf-(1->4)-beta-D-Gal-(1->3)-alpha-D-GalNAc-PP-Und (rxn58648)
- dTDP-3-acetamido-3,6-dideoxy-alpha-D-glucopyranose + alpha-D-Man-(1->3)-alpha-L-Fuc-(1->3)-alpha-D-GalNAc-PP-Und <=> H+ + dTDP + alpha-D-Qui3NAc-(1->3)-alpha-D-Man-(1->3)-alpha-L-Fuc-(1->3)-alpha-D-GalNAc-PP-Und (rxn59770)